Scarf1 (MGI:MGI:2449455)
GO-CAM causal activity model. Organism: Mus musculus.

Annotated activities:
- Scarf1 acts causally upstream of or within dendrite development [PMID 15247299]
- Scarf1 has protein binding; input Avil [PMID 15247299]